Possible Homo sapiens genes, matched automatically to the figure's text: RPLP1, AKT1, AKT2, AKT3, GTF2H1, SQSTM1, KHDRBS1, NUP62, DCTN4, MAP1LC3A, MTOR, MAPK1, MAPK3, MAPK11, MAPK12, MAPK13, MAPK14, MAPK8, MAPK9, MAPK10, EPHB2, PRKAA1, PRKAA2, PRKAB1, PRKAB2, PRKAG1, PRKAG2, PRKAG3, BECN1, PIK3C3

Caption: Mechanistic illustration of mushrooms and their bioactive compounds in gastric cancer via autophagy modulation.P. linteus inhibits mTOR through the PI3K/Akt pathway, initiating autophagosome formation. Cordyceps sp., L. edodes, and L. deterrimus enhance LC3-II accumulation, promoting autophagosome elongation. G. lucidum modulates autophagy by acting on LC3-II levels and facilitating lysosomal fusion with autophagosomes. Akt: Protein kinase B; AMPK: AMP-activated protein kinase; LC3-II: Microtubule-associated protein 1A/1B-light chain 3, form II; mTOR: Mammalian target of rapamycin; PI3K: Phosphoinositide 3-kinase; ULK1: Unc-51-like autophagy activating kinase 1
Paper: Mushrooms as potent autophagy modulators in cancer therapy: Current evidence and therapeutic prospects. Md. Mahmudul Hasan, et al. Cancer Pathog Ther. 2026 Jul;4(4). PMC12992099, F5
Pathway figure: Mechanistic illustration of mushrooms and their bioactive compounds in gastric cancer via autophagy modulation
